Automatic matches of the figure's words to Homo sapiens gene names (unchecked): HSPA1L, SOD3, SERPINB5, ALB, BCR, EZR, HYOU1, CALR, HSP90B1, KRT19, VIM, KRT17, GAPDH, HSPD1, P4HB

Caption: Two relevant networks were generated from EMT-modulated proteins according to the Ingenuity Pathway Knowledge Criteria. A. Cellular compromise, cellular function and maintenance (score = 45). Red, upregulated proteins; green, significantly downregulated proteins; white, proteins known to be in the network but not identified in this study. The color depth indicates the magnitude of the change in protein expression levels. The shape is indicative of the molecular class (i.e protein family). Lines connecting the molecules indicate molecular relationships. Dashed lines indicate indirect interactions, and solid lines indicate direct interactions. The arrow styles indicate specific molecular relationships and the directionality of the interaction. B. Network build up from the three most significant bio-functions (activation Z score >2 or <2): cell survival, synthesis of nitric oxide and migration of cells. The symbols nomenclature is shown in the lower panel.
Paper: Changes in Protein Expression in Two Cholangiocarcinoma Cell Lines Undergoing Formation of Multicellular Tumor Spheroids In Vitro . Carlo Mischiati, et al. PLoS One. 2015;10(3):e0118906. PMC4355290, F5
Pathway figure: Changes in Protein Expression in Two Cholangiocarcinoma Cell Lines Undergoing Formation of Multicellular Tumor Spheroids In Vitro
